# 1,1,1-Trichloro-2-(o-chlorophenyl)-2-(p-chlorophenyl)ethane
KEGG compound C14187
Also called: o,p'-DDT; 2-(2-Chlorophenyl)-2-(4-chlorophenyl)-1,1,1-trichloroethane

Properties:
- Formula: C14H9Cl5
- Exact mass: 351.9147
- Mol weight: 354.48

Cross-references:
- CAS: 789-02-6
- PubChem: 7846997
- ChEBI: 34027
- J-GLOBAL: J3.329D
